# Collagen proteoglycans
Organism: Homo sapiens
Source: HGNC, mainclass

Members (5):
- COL12A1, COL15A1, COL9A1, COL9A2, COL9A3